Organism: Homo sapiens
Source: PhosphoSitePlus regulatory sites

Modified sites with a known effect (1):
- S404 phosphorylation: EPRTLNPsPAGWFVQ | function: molecular association, regulation; enzymatic activity, inhibited | process: autophagy, inhibited | protein binding: ATP6V1A (induced); ATP6V1B1 (induced) | note: inhibits V-ATPase activity | PMID 35365663

Protein: STK11IP (serine/threonine kinase 11 interacting protein)
Protein type: Protein kinase, regulatory subunit
UniProt: Q8N1F8
